# Lsm 1-7 complex
KEGG module M00397
Type: Structural complex
This entry has been withdrawn from the current release.

[Required orthologs, block by block]
(1) complex of U6 snRNA-associated Sm-like protein LSm1 (LSM1, K12620) + U6 snRNA-associated Sm-like protein LSm2 (LSM2, K12621) + U6 snRNA-associated Sm-like protein LSm3 (LSM3, K12622) + U6 snRNA-associated Sm-like protein LSm4 (LSM4, K12623) + U6 snRNA-associated Sm-like protein LSm5 (LSM5, K12624) + U6 snRNA-associated Sm-like protein LSm6 (LSM6, K12625) + U6 snRNA-associated Sm-like protein LSm7 (LSM7, K12626) Genes: human LSM1, LSM2, LSM3, LSM4, LSM5, LSM6, LSM7; budding yeast LSM1, LSM2, LSM3, LSM4, LSM5, LSM6, LSM7; Arabidopsis LSM1A, LSM1B, LSM2, LSM3A, LSM3B, emb1644, SAD1, LSM6B, LSM6A, EMB2816.

[Logical definition]
K12620+K12621+K12622+K12623+K12624+K12625+K12626
